Pathway figure: P73 pathway and its regulators.A simplified view of the p73 pathway, of its regulators, and of the molecules that directly or indirectly can modulate its function
Paper: p73 as a Pharmaceutical Target for Cancer Therapy. Andrea Bisso, et al. Curr Pharm Des. 2011 Feb;17(6):578-590. PMC3267157, F2
Automatic matches of the figure's words to Homo sapiens gene names (unchecked): ATM, TSC2, TSC1, MTOR, PIN1, PRIMA1, ITCH, MDM2
Automatic matches of the figure's words to Mus musculus gene names (unchecked): Atm, Tsc2, Tsc1, Mtor, Pin1, Prima1, Itch, Mdm2

Caption: The p73 pathway and its regulators.A simplified view of the p73 pathway, of its regulators, and of the molecules that directly or indirectly can modulate its function. See text for details.
